SynGO synapse annotation of Slc10a4
GO-CAM causal activity model. Organism: Mus musculus.
Rationale: Vesicular aminergic-associated transporter (Slc10a4) is co-localized with synaptic vesicles positive for VAChT and VMAT2 as show by STED microscopy and in situ proximity ligation assay (Fig. 1 F-I). Immunoblotting of purified synaptic vesicles for VAChT, VMAT2 and VAAT confirm VAAT-localization to SVs (Fig. 4 C). This observation is supported by co-localization analysis of Slc10a4 with VAChT and VMAT2 in mouse striatum and spinal cord, Fig. S1 H-I and S1 J-K, respectively. A biochemical support for these findings is shown in Fig. S1 O (immunoisolation of transporter-positive vesicles followed by Western blot detection). Additionally, association of the transporter with SVs at symmetrical synapses is assessed by immunogold labelling (electron microscopy, see Fig. S1 L). Immunohistochemistry experiments on adult mouse brain sections (Fig. S1 B-F) and on human brain samples (Fig. S1 G) confirm distribution of the protein in brain regions containing cholinergic, dopaminergic or serotonergic neurons. The data is supported by RNA in situ hybridization experiments detecting slc10a4 RNA in cholinergic and monoaminergic regions of mouse CNS (Fig 1A-E). 4/9/2017 Pim - Based on the known transmembrane topology of the protein, the "integral component of ... membrane" term was chosen.. Experimental description: Synaptic vesicle preparations (M&M): Vesicles used for STED and in situ PLA were purified using a hybrid of existing protocols allowing increase purity of SV and described in detail elsewhere (Ahmed S, Holt M, Riedel D, Jahn R. (2013): Small-scale isolation of synaptic vesicles from mammalian brain. Nat Protoc. 8(5):998-1009). In the figure legend of Fig. S1 as well as in the "tissue preparation for histology" text (M&M section )in the supplementary material, the authors indicate that adult mice were used. Please note that in this reference publication, the authors use also rat and human tissue samples for their experiments. However, I referred only to the figures showing results from mouse-derived biological material.
Gene products: Slc10a4

Annotated activities:
1. activity of Slc10a4 [cell fractionation, confocal microscopy, electron microscopy, immunodetection assay, qualitative western immunoblotting, super-resolution microscopy: PMID 25176177]
   occurs in: synaptic vesicle membrane (part of cholinergic synapse (part of brain)) [PMID 25176177]
2. activity of Slc10a4 [cell fractionation, confocal microscopy, electron microscopy, immunodetection assay, qualitative western immunoblotting, super-resolution microscopy: PMID 25176177]
   occurs in: synaptic vesicle membrane (part of dopaminergic synapse (part of brain)) [PMID 25176177]
3. activity of Slc10a4 [cell fractionation, confocal microscopy, electron microscopy, immunodetection assay, qualitative western immunoblotting, super-resolution microscopy: PMID 25176177]
   occurs in: synaptic vesicle membrane (part of serotonergic synapse (part of brain)) [PMID 25176177]